Pathway figure: Interconversion of phosphoinositides in eukaryotic cells
Paper: A genome engineering resource to uncover principles of cellular organization and tissue architecture by lipid signaling. Deepti Trivedi, et al. eLife. 2020;9:e55793. PMC7771963, F1
Possible Homo sapiens genes, matched automatically to the figure's text: OCRL, PTEN, INPP5E, PI3, FIG4

Caption: The metabolic pathway by which the different phosphorylated forms of phosphatidylinositol are interconverted is represented. The kinase and phosphatase reactions are indicated by green and black arrows, respectively. The Drosophila gene encoding each of the enzymes responsible for these reactions are also indicated. Dotted lines indicate reactions that are yet to be established. The number of binding proteins (BPs) capable of binding each of the phosphoinositides are indicated in purple boxes.
